Compound: Isobatatasin I
KEGG compound C10265

[Properties]
* Formula: C17H16O4
* Exact mass: 284.1049
* Mol weight: 284.31

[Classification]
* Phytochemical compounds > Shikimate / acetate-malonate pathway derived compounds > Stilbenoids > Phenanthrenes

[Cross-references]
* CAS: 39499-84-8
* PubChem: 12451
* KNApSAcK: C00002886
* NIKKAJI: J2.432.107J
